Organism: Geobacter sulfurreducens (strain ATCC 51573 / DSM 12127 / PCA)

Sub-pathway: heme O from protoheme
Step 1 of 1: Protoheme IX farnesyltransferase, gene ctaB (GSU0223), UniProt Q74GM3, EC 2.5.1.141
  heme b + (2E,6E)-farnesyl diphosphate + H2O = Fe(II)-heme o + diphosphate [RHEA:28070]
  Location: Cell inner membrane; Multi-pass membrane protein
  Evidence for the pathway: by sequence model

Pathway: heme O biosynthesis (porphyrin-containing compound metabolism) in Geobacter sulfurreducens (strain ATCC 51573 / DSM 12127 / PCA).
